Candidate Homo sapiens genes, from OCR of the figure and alias matching: IRF6, IKBKG, CHUK, IKBKB, NFKBIA, RELA, SYT1, GORASP1, WNK1, CD40, ARHGEF7, ASCC1, H3P40

Caption: hAMSC inhibited the NF-κB signaling pathway. Schematic diagram shows that LPS/PQ can stimulate inflammatory responses and lung damage via the NK-κB signaling pathway. hAMSCs might inhibit the NK-κB signaling pathway, thereby blocking the inflammatory cascade and the progression of ALI.
Paper: Human amnion-derived mesenchymal stem cells attenuate acute lung injury in two different acute lung injury mice models. Yuxuan Wu, et al. Front Pharmacol. 2023;14:1149659. PMC10304826, F9
Pathway figure: Human amnion-derived mesenchymal stem cells attenuate acute lung injury in two different acute lung injury mice models
